Regulon: FruR2 regulon
Species: Chromobacterium violaceum ATCC 12472
Database: RegPrecise 3
Biological process: Fructose utilization
Effector: Fructose-1-phosphate
Regulator family: LacI
Regulator locus tag: CV3051
Regulog: FruR2 - Various betaproteobacteria
Regulator type: Transcription factor
Regulation mode: repressor
Size: 4 genes in 2 operons
Method: comparative genomics reconstruction; positions are relative to the first gene's start codon

Regulated operons:
- fruB-fruK-fruA. Sites: CTGAGAAATCGTTTTCAATT at -186 (score 4.4); AAATGTAATCGTTTTCAATG at -53 (score 4.9). Genes: fruB (CV3052): PTS system, fructose-specific IIA component (EC 2.7.1.69) / Phosphotransferase system, phosphocarrier protein HPr / Phosphoenolpyruvate-protein phosphotransferase of PTS system (EC 2.7.3.9); fruK (CV3053): 1-phosphofructokinase (EC 2.7.1.56); fruA (CV3054): PTS system, fructose-specific IIB component (EC 2.7.1.69) / PTS system, fructose-specific IIC component (EC 2.7.1.69).
- fruR2. Sites: CATTGAAAACGATTACATTT at -155 (score 4.9); AATTGAAAACGATTTCTCAG at -22 (score 4.4). Genes: fruR2 (CV3051): Transcriptional regulator for fructose utilization, LacI family.
